Drug: Sultamicillin tosilate hydrate (JP17)
KEGG drug D01668
Also called: Sultamicillin tosylate dihydrate; Unasyn (TN)

## Properties
  Formula: C25H30N4O9S2. C7H8O3S. 2H2O
  Exact mass: 802.186
  Mol weight: 802.8893

## Efficacy
  Antibacterial, Cell wall biosynthesis inhibitor, beta-Lactamase inhibitor

## Targets
  penicillin binding protein
  beta-lactamases

## Pathways of the targets
  Peptidoglycan biosynthesis
  beta-Lactam resistance

## Interactions
  Drug interaction

## Class
  Antibacterial
  DG01710  beta-Lactam antibiotic
  DG01713  Penicillin skeleton group
  DG01480  Penam
  DG01479  beta-Lactamase inhibitor

## Classification
  Anatomical Therapeutic Chemical (ATC) classification > J ANTIINFECTIVES FOR SYSTEMIC USE > J01 ANTIBACTERIALS FOR SYSTEMIC USE > J01C BETA-LACTAM ANTIBACTERIALS, PENICILLINS > J01CR Combinations of penicillins, incl. beta-lactamase inhibitors > J01CR04 Sultamicillin
  Therapeutic category of drugs in Japan > 6  Agents against pathologic organisms and parasites > 61  Antibiotics > 613  Acting mainly on gram-positive and gram-negative bacteria > 6131  Penicillins
  Antiinfectives > Antibacterials > Cell wall biosynthesis inhibitor > Beta-lactamase inhibitor > Penicillin > Sultamicillin
  Drugs listed in the Japanese Pharmacopoeia > Chemicals

## Comment
  Sultamicillin is an combination Ampicillin and Sulbactam
  Sulbactam inactivates the types of Ic, II, III and IV beta-lactamases strongly and the types of Ia and V(OXA) moderately.
  Therapeutic category:
  ATC code:
  Chemical group:

## Cross-references
  PubChem:
  LigandBox:
